CYP26C1 (Homo sapiens): relations recorded in Comparative Toxicogenomics Database
Gene-to-gene relations here were derived automatically, often by joining two papers through a shared chemical. They need not mean that one gene acts on the other.

CYP26C1 controls consumption of 9-cis-retinoic acid [PMID 14532297, 23161670]; all-trans-retinoic acid [PMID 9716180, 10823918, 11181079, 12711469, 14532297, 21529158 and 1 more].
CYP26C1 has its state changed by ALDH1A1 [PMID 21906690, 27793605]; ALDH1A2 [PMID 10862743, 12547725, 16166285, 16368932, 16818722, 16982809 and 4 more]; ALDH1A3 [PMID 16207763, 16836633, 17473173, 17526768, 18831967, 21138835 and 1 more]; CYP26A1 [PMID 18059332, 21906690]; CYP26B1 [PMID 21906690, 29379198]; HCAR2 [PMID 16386710, 21906690]; HCAR3 [PMID 16386710, 21906690]; HMOX1 [PMID 21660147, 21906690]; PPARG [PMID 21906690]; PTGDS [PMID 16386710, 21906690]; PTGS1 [PMID 16386710, 21906690]; RDH10 [PMID 16982809, 21906690]; SDR16C5 [PMID 21906690, 27793605].
CYP26C1 is affected by 9-cis-retinoic acid [PMID 14532297, 21906690]; Aflatoxin B2 alpha [PMID 30157460]; aflatoxin B1 [PMID 28458013]; all-trans-retinoic acid [PMID 14532297, 19897914]; aristolochic acid A [PMID 33212167]; benzo[a]pyrene [PMID 27901495]; bisphenol A [PMID 31601247]; ketoconazole [PMID 21906690]; lead(0) [PMID 28903495]; ozone [PMID 35430440].